gnrhr2 (ZFIN:ZDB-GENE-090128-3)
Organism: Danio rerio
Type: Gene Ontology causal activity model

Annotated activities:
- gnrhr2 has gonadotropin-releasing hormone receptor activity [direct assay: PMID 21669817]
- gnrhr2 acts causally upstream of or within G protein-coupled receptor signaling pathway [direct assay: PMID 21669817]